Possible Homo sapiens genes, matched automatically to the figure's text: ACE, IL16, VDR, SMAD2, SMAD3, SMAD4

Caption: (1) TNF-α, and IL-1β can induce the expression of TGF-β. TGF-β attaches to cell surface type I and II serine/threonine receptor kinases, leading to phosphorylation of SMAD2 and SMAD3, then makes up a complex with SMAD4. Followed by translocation into the nucleus, the activated SMAD complexes in conjunction with SMAD-binding elements and plays its role. Vitamin D binds a complex with VDR, then the complex directly interacts with SMAD3 and decreases binding of SMAD3 to DNA, at last resulting in the inhibited TGF-β-SMAD signaling pathways. (2) Renin cleaves angiotensinogen to angiotensin (Ang) I, which is further converted to Ang II by ACE. Ang II plays an important role in lung fibrogenesis by the AT1 receptor. Ang II is activated by AT1 receptor, directly stimulates ECM protein production, and elevates the expression of TGF-β, meanwhile it activates SMAD2/3 directly by the ERK/p38 pathway. Vitamin D can reduce the expression of rennin, and regulate TGF-β SMAD3 signaling, Vitamin D causes negative regulation of the RASboth of these two ways.
Paper: Vitamin D and pulmonary fibrosis: a review of molecular mechanisms. Dandan Ma, et al. Int J Clin Exp Pathol. 2019;12(9):3171-3178. PMC6949840, F3
Pathway figure: (1) TNFA, and IL-1B can induce the expression of TGFB
